Diethylstilbestrol
Poecilia reticulata, Comparative Toxicogenomics Database, MeSH D004054

Diethylstilbestrol results in increased activity of protein:
- ESR1 (PMID 24689804)
